Relations of Homo sapiens OR9G4 in Comparative Toxicogenomics Database, through Pathway Commons

OR9G4 is affected by Resveratrol [PMID 23557933]; benzo[a]pyrene [PMID 27901495]; disodium selenite [PMID 18175754]; malathion [PMID 37047231].